# Ovarian cancer tissues
Organism: Homo sapiens
Source: UniProt tissue, tissue

Members (3):
- RGCC, SPIN1, TMEM14A